# CNR1
Type: protein
Organism: Homo sapiens
Identifier: P21554
Protein name: Cannabinoid receptor 1

Targets:
1. CNR1 up-regulates the activity of GNAO1 (indirect). PMID 25012566
2. CNR1 up-regulates the activity of GNA12 by binding. PMID 31160049, PMID 35302493
3. CNR1 up-regulates the activity of GNA13 by binding. PMID 31160049, PMID 35302493
4. CNR1 up-regulates the activity of GNA14 by binding. PMID 31160049
5. CNR1 up-regulates the activity of GNAI1 by binding. PMID 35302493, PMID 31160049
6. CNR1 up-regulates the activity of GNAI2 by binding. PMID 35302493
7. CNR1 up-regulates the activity of GNAI3 by binding. PMID 31160049
8. CNR1 up-regulates the activity of GNAO1 by binding. PMID 37742189, PMID 31160049, PMID 35302493
9. CNR1 up-regulates the activity of GNAZ by binding. PMID 35302493, PMID 31160049
10. CNR1 up-regulates the activity of HCRTR1 by binding. PMID 29751001